cytochrome P450 family 714 subfamily C
KEGG ortholog K24544
Symbol: CYP714C

[Functional classification]
- KEGG Orthology (KO) > Brite Hierarchies > Protein families: metabolism > Cytochrome P450
- Cytochrome P450 > Cytochrome P450, plant type > CYP714 family

[Genes in model organisms]
- Oryza sativa japonica (Japanese rice): CYP714C1, CYP714C2, 9270841

[References]
- Magome H et al. CYP714B1 and CYP714B2 encode gibberellin 13-oxidases that reduce gibberellin activity in rice. Proc Natl Acad Sci U S A 110:1947-52 (2013) PMID:23319637 [CYP714C1 CYP714C2]
